phosphatidyl-myo-inositol alpha-mannosyltransferase
EC 2.4.1.345
Class: Transferases > Glycosyltransferases > Hexosyltransferases
Systematic name: GDP-alpha-D-mannose:1-phosphatidyl-1D-myo-inositol 2-alpha-D-mannosyltransferase (configuration-retaining)
Also called: mannosyltransferase PimA; PimA; guanosine diphosphomannose-phosphatidyl-inositol alpha-mannosyltransferase (ambiguous)

[Reaction]
* GDP-alpha-D-mannose + 1-phosphatidyl-1D-myo-inositol = GDP + 2-O-(alpha-D-mannosyl)-1-phosphatidyl-1D-myo-inositol

[Reactions in KEGG]
* GDP-mannose + 1-Phosphatidyl-D-myo-inositol <=> GDP + 2-O-(alpha-D-Mannosyl)-1-phosphatidyl-1D-myo-inositol (R11702)
* GDP-D-mannose + 1-Phosphatidyl-D-myo-inositol <=> GDP + Phosphatidyl-myo-inositol monomannoside (R12038)

[Substrates]
* GDP-alpha-D-mannose; 1-phosphatidyl-1D-myo-inositol

[Products]
* GDP; 2-O-(alpha-D-mannosyl)-1-phosphatidyl-1D-myo-inositol

[Pathways]
* Lipoarabinomannan (LAM) biosynthesis (map00571)
* Metabolic pathways (map01100)

[Comment]
* Requires Mg2+. The enzyme, found in Corynebacteriales, is involved in the biosynthesis of phosphatidyl-myo-inositol mannosides (PIMs).

[Orthologs]
* phosphatidyl-myo-inositol alpha-mannosyltransferase (pimA, K08256)

[History]
* EC 2.4.1.345 created 2017

[References]
* Kordulakova J et al. Definition of the first mannosylation step in phosphatidylinositol mannoside synthesis. PimA is essential for growth of mycobacteria. J Biol Chem 277:31335-44 (2002) PMID:12068013
* Gu X et al. Expression and purification of a functionally active recombinant GDP-mannosyltransferase (PimA) from Mycobacterium tuberculosis H37Rv. Protein Expr Purif 42:47-53 (2005) PMID:15939292
* Giganti D et al. Secondary structure reshuffling modulates glycosyltransferase function at the membrane. Nat Chem Biol 11:16-8 (2015) PMID:25402770
* Rodrigo-Unzueta A et al. Molecular Basis of Membrane Association by the Phosphatidylinositol Mannosyltransferase PimA Enzyme from Mycobacteria. J Biol Chem 291:13955-63 (2016) PMID:27189944
